Xpf regulon
Bacillus subtilis 168, DBTBS 4.1

required for expression of the PBSX late operon

Regulator gene: phage PBSX; putative RNA polymerase PBSX sigma factor-like
Positions: relative to the transcription start

Activated targets (1):
Operon xtmAB-xkdEFGHIJKM
  - xtmA, phage PBSX; prophage terminase (small subunit): McDonnell GE, et al. (1994): DB
